Differential network of breast cancer Cell Cycle pathway between early recurrent and non-recurrent patients
Integration of network biology and imaging to study cancer phenotypes and responses. Ye Tian, et al. IEEE/ACM Trans Comput Biol Bioinform. 2014 Nov-Dec;11(6):1009-1019. PMC4348060, F5

Text mining of the figure suggests these Homo sapiens genes: CDC14A, YWHAZ, CDC7, MCM6, SFN, MCM5, ATM, CDC14B, BUB1B, E2F1, CDC25B, RB1, SMAD3, CREBBP, TP53, TGFB2, CDKN1B, SMC1A, GADD45G
